EC 1.13.11.24: quercetin 2,3-dioxygenase

Reaction catalysed:
- quercetin + O2 = 2-(3,4-dihydroxybenzoyloxy)-4,6-dihydroxybenzoate + CO
Comments:
- Quercetin is a flavonol (5,7,3',4'-tetrahydroxyflavonol).
Class: Oxidoreductases (EC 1.-.-.-) > Acting on single donors with incorporation of molecular oxygen (oxygenases). The oxygen incorporated need not be derived from O2 (EC 1.13.-.-) > With incorporation of two atoms of oxygen (EC 1.13.11.-)
Rhea reactions: quercetin + O2 = 2-(3,4-dihydroxybenzoyloxy)-4,6-dihydroxybenzoate + CO (RHEA:15381)
Cofactors recorded on its proteins: a divalent metal cation (12), Fe cation (3), Fe(2+) (3), Zn(2+) (2), Co(2+) (2), Cu cation (1)
Pathways recorded on its proteins:
- Flavonoid metabolism; quercetin degradation (19)

Swiss-Prot proteins (19 in 16 organisms):
- Aspergillus japonicus: Q7SIC2
- Bacillus subtilis (strain 168): qdoI (P42106)
- Escherichia coli (strain K12): yhhW (P46852)
- Escherichia coli O157:H7: yhhW (P58116)
- Homo sapiens (Human): PIR (O00625)
- Mus musculus (Mouse): Pir (Q9D711)
- Mycobacterium bovis (strain ATCC BAA-935 / AF2122/97): BQ2027_MB0187C (P65725)
- Mycobacterium tuberculosis (strain ATCC 25618 / H37Rv): Rv0181c (P9WI85)
- Mycobacterium tuberculosis (strain CDC 1551 / Oshkosh): MT0190 (P9WI84)
- Pasteurella multocida (strain Pm70): PM1685 (Q9CKD7)
- Pseudomonas aeruginosa (strain ATCC 15692 / DSM 22644 / CIP 104116 / JCM 14847 / LMG 12228 / 1C / PRS 101 / PAO1): PA1205 (Q9I4D3), PA1210 (Q9I4C8), PA2418 (Q9I163), PA3240 (Q9HZ00)
- Rattus norvegicus (Rat): Pir (Q5M827)
- Synechocystis sp. (strain ATCC 27184 / PCC 6803 / Kazusa): sll1773 (P73623)
- Thermoplasma acidophilum (strain ATCC 25905 / DSM 1728 / JCM 9062 / NBRC 15155 / AMRC-C165): Ta0133 (Q9HLU2)
- Vibrio cholerae serotype O1 (strain ATCC 39315 / El Tor Inaba N16961): VC_A0969 (Q9KKY1)
- Zymomonas mobilis subsp. mobilis (strain ATCC 31821 / ZM4 / CP4): ZMO1337 (Q9XBR7)
